PPP1CA: pathway-derived functional interactions
Reactome functional interaction network. Organism: Homo sapiens.

PPP1CA acts on [activation, same reaction] MAPK3.
PPP1CA acts on [activation] AP2M1, BIN1, EIF4EBP1, EPN1, EPS15, MEF2B, MEF2C, MEF2D, NOS1, RPS6KB1, SYNJ1.
PPP1CA acts on [catalysis] PLIN1.
PPP1CA acts on and is acted on by [catalysis, same complex, shared input] PPP1R1B.
PPP1CA inhibits (-) [inhibition, shared input] SMAD1.
PPP1CA inhibits (-) [inhibition] CRY1, CRY2, CSNK1D, CSNK1E, PER1, PER2, PER3, SMAD5, SMAD9.
PPP1CA inhibits (-) and is acted on by [activation, inhibition] CAV1, CSNK2A1, CSNK2A2, CSNK2B.
PPP1CA is acted on by [activation, same complex, shared input] ACVRL1, ENG, SMAD7, TGFB1, TGFBR1, TGFBR2, ZFYVE9.
PPP1CA is acted on by [activation] MTOR.
PPP1CA is functionally linked, without direction, to [predicted, same complex, shared input] CDK4.
PPP1CA is functionally linked, without direction, to [same complex, shared input] BMP2, BMP4, BMPR1A, BMPR1B, BMPR2, HJV, PKN1, PPP1R15A, PRKAG1, PRKAR2A, PRKAR2B, PRKCE, RGMA, RGMB, ZFYVE16.
PPP1CA is functionally linked, without direction, to [same complex] PPP1CB, PPP1CC.